A mathematical model


Rules and equations
- d(pO2in)/dt = PS * (pO2 - pO2in) / Vol
- pO2 = rate * time

Parameters
pO2in = 0 mmHg; Vol = 1 ml; PS = 1 ml/s; rate = 1 mmHg/s; nH = 2.7; p50 = 26.8 mmHg

This is HbO.Hill_.slow__0 (Physiome JSim model).



MODEL NUMBER: 0036 MODEL NAME: HbO.Hill.slow SHORT DESCRIPTION: Hill Equation modified to allow slow binding to hemoglobin Comment: If one uses a triangular input waveform, a ramp up and then a ramp down, then whn PS is low one will see the hysteresis due to the lag in binding DETAILED DESCRIPTION:
The Hill Equation assumes instantaneous equilibrative binding of oxygen to Hb, but if there is delay due to diffusion or a membrane barrier, then the reaction is slowed. Antonini and Brunori (1971) and Frauenfelder (Austin et al 1975; Mourant et al 1993) showed that the rebinding of O2 to Hb involved a family of rate constants (including a fractal scaling region) and the the reaction was complete in less than 50 msec Here we apply a trick, surrounding the Hb with a barrier to allow accounting for slow rates of association and dissociation, and which gives a fairly realistic sccounting for O2 exchange across RBC membranes. It is purely descriptive. --------------------- PS | | pO2 <------>pO2in + Hb <-> HbO| | Vol | ---------------------
The time constant of the delay is Vol/PS.
AV Hill's empirical description of the hemoglobin-oxygen dissociation curve was based on data before the van Slyke apparatus for measuring the content of O2 in blood equilibrated with air at known PO2 and PCO2 was developed. The simplicity of the equation led to its wide utility, even though it is too low at saturations below 30% (a region not often visited physiologically). Other models, Adair's, Severinghaus', etc. offer improvements over this two parameter power law relationship.
SHORTCOMINGS/GENERAL COMMENTS: Compare saturation curve with the more general formulation of Dash and Bassingthwaighte which accounts for CO2, pH, DPG, and Temperature:
Dash RK and Bassingthwaighte JB. Blood HbO2 and HbCO2 dissociation curves at varied O2, CO2, pH, 2,3-DPG and temperature levels. Ann Biomed Eng 32(12): 1676-1693, 2004.
This model could be used in blood-tissue exchange models (convection-diffusion-reaction models as described by: Dash RK and Bassingthwaighte JB. Simultaneous blood-tissue exchange of oxygen, carbon dioxide, bicarbonate and hydrogen ion. Ann Biomed Eng 34(7): 1129-1148. 2006.
KEY WORDS: hemoglobin, oxygen, carbon dioxide, saturation, Haldane, Bohr, acidity, pH, blood gases, Hill equation, solubility, cooperativity, Data
REFERENCES: Antonini E and Brunori M. Hemoglobin and Myoglobin in their Reactions with Ligands. Amsterdam: North Holland, 1971, 436 pp.
Van Slyke DD and Neill JM. The determination of gases in blood and other solutions by vacuum extraction and manometric measurement I.. J Biol Chem 61: 523-573, 1924.
Austin RH, Beeson KW, Eisenstein L, Frauenfelder H, and Gunsalus IC. Dynamics of ligand binding to myoglobin. Biochemistry 14: 5355-5375, 1975.
Mourant JR, Braunstein DP, Chu K, Frauenfelder H, Nienhaus GU, Ormos P, and Young RD. Ligand binding to heme proteins: II. Transitions in th heme pocket of myoglobin. Biophys J 65: 1496-1507, 1993.
Hill AV. The diffusion of oxygen and lactic acid through tissues. Proc R Soc Lond (Biol) 104: 39-96, 1928.
Hill AV. The possible effects of the aggregation of the molecules of haemoglobin on its dissociation curves. J Physiol 40: iv-vii, 1910
Adair GS. The hemoglobin system. VI. The oxygen dissociation curve of hemoglobin. J Biol Chem 63: 529-545, 1925.
Hill R. Oxygen dissociation curves of muscle hemoglobin. Proc Roy Soc Lond B 120: 472-480, 1936.
Roughton FJW, Deland EC, Kernohan JC, and Severinghaus JW: Some recent studies of the oxyhemoglobin dissociation curve of human blood under physiological conditions and the fitting of the Adair equation to the standard curve. In: Oxygen Affinity of Hemoglobin and Red Cell Acid Base Status. Proceedings of the Alfred Benzon Symposium IV Held at the Premises of the Royal Danish Academy of Sciences and Letters, Copenhagen 17-22 May, 1971, edited by Rorth M and Astrup P. Copenhagen: Munksgaard, 1972, p. 73-81.
Winslow RM, Swenberg M-L, Berger RL, Shrager RI, Luzzana M, Samaja M, and Rossi-Bernardi L: Oxygen equilibrium curve of normal human blood and its evaluation by Adair's equation. J Biol Chem 252: 2331-2337, 1977.
REVISION HISTORY: Original Author : JBB Date: 02/12/09 Revised by : BEJ Date: 22Jun10 Revision: 1) Update plots and add/edit comments. Revised by BEJ: Date: 26/Feb/14: add keyword Data
This software was developed with support from NIH grant HL073598. Please cite this grant in any publication for which this software is used and send one reprint to the address given above.